Type: protein
Organism: Homo sapiens

Curated causal relations that act on it:
- BMP7 (Bone morphogenetic protein 7) increases the expression of [this protein] by transcriptional regulation (indirect).
  Evidence (PMID 18719589; Homo sapiens): Bmp7 activates a full program of brown adipogenesis including induction of early regulators of brown fat fate [this protein] (pr-domain-containing 16;ref. 4) and pgc-1alpha (peroxisome proliferator-activated receptor-gamma (ppargamma) coactivator-1alpha;ref. 5), increased expression of the brown-fat-defining marker uncoupling protein 1 (ucp1) and adipogenic transcription factors ppargamma and ccaat/enhancer-binding proteins (c/ebps), and induction of mitochondrial biogenesis via p38 mitogen-activated protein (map) kinase-(also known as mapk14) and pgc-1-dependent pathways
- BMP7 (Bone morphogenetic protein 7) up-regulates [this protein] by transcriptional regulation (indirect).
  Evidence (PMID 18719589; Homo sapiens): Bmp7 activates a full program of brown adipogenesis including induction of early regulators of brown fat fate [this protein] (pr-domain-containing 16; ref. 4) and pgc-1alpha (peroxisome proliferator-activated receptor-gamma (ppargamma) coactivator-1alpha; ref. 5), increased expression of the brown-fat-defining marker uncoupling protein 1 (ucp1) and adipogenic transcription factors ppargamma and ccaat/enhancer-binding proteins (c/ebps), and induction of mitochondrial biogenesis via p38 mitogen-activated protein (map) kinase-(also known as mapk14) and pgc-1-dependent pathways

Regulated entity: PRDM16
Identifier: Q9HAZ2
Protein name: Histone-lysine N-methyltransferase PRDM16